Ortholog: NADH dehydrogenase (ubiquinone) 1 subunit C2
KEGG ortholog K03968
Symbol: NDUFC2

Pathways:
- Oxidative phosphorylation (map00190)
- Metabolic pathways (map01100)
- Thermogenesis (map04714)
- Retrograde endocannabinoid signaling (map04723)
- Non-alcoholic fatty liver disease (map04932)
- Alzheimer disease (map05010)
- Parkinson disease (map05012)
- Amyotrophic lateral sclerosis (map05014)
- Huntington disease (map05016)
- Prion disease (map05020)
- Pathways of neurodegeneration - multiple diseases (map05022)
- Chemical carcinogenesis - reactive oxygen species (map05208)
- Diabetic cardiomyopathy (map05415)

Modules:
- NADH dehydrogenase (ubiquinone) 1 beta subcomplex (M00147)

Diseases:
- Mitochondrial complex I deficiency (H00473)

Genes in model organisms:
- Homo sapiens (human): NDUFC2-KCTD14, NDUFC2
- Mus musculus (house mouse): 635087, 675851, Ndufc2
- Drosophila melanogaster (fruit fly): ND-B14.5B
- Caenorhabditis elegans (nematode): nduc-2
- Rattus norvegicus (rat): Ndufc2
- Danio rerio (zebrafish): ndufc2

Cross-references:
- TC: 3.D.1.6

References:
- Arizmendi JM et al. Complementary DNA sequences of two 14.5 kDa subunits of NADH:ubiquinone oxidoreductase from bovine heart mitochondria. Completion of the primary structure of the complex? FEBS Lett 313:80-4 (1992) PMID:1426273
